MNXR159195: Kdo 2 hexa acyl lipid A hydroxylase

Reaction: KDO 2 lipid A + 2 2-oxoglutarate + 2 O2 = KDO 2 lipid A hydroxilated + 2 CO2 + 2 succinate
Not balanced or not checked.

The same reaction in each source database:
- BiGG LIPAH (Kdo 2 hexa acyl lipid A hydroxylase): 2 CO2 CO2 + 2 Succinate + KDO 2  lipid  A  hydroxilated = 2 2-Oxoglutarate + 2 O2 O2 + KDO 2  lipid  A
